SufR regulon
Corynebacterium glutamicum ATCC 13032, RegPrecise 3

Biological process: Iron-sulfur cluster biogenesis
Effector: Iron-sulfur cluster redox state
Regulator family: ArsR
Regulator locus tag: cg1765
Regulog: SufR - Corynebacteriaceae
Regulator type: Transcription factor
Regulation mode: repressor
Size: 7 genes in 1 operons
Method: comparative genomics reconstruction; positions are relative to the first gene's start codon

Regulated operons:
- sufR-sufB-sufD-sufC-sufS-sufU-sufT. Site: TTAGGGAACACTTGTGTTGTCTAA at -58 (score 7.5). Genes: sufR (cg1765): Iron-sulfur cluster biogenesis transcriptional regulator SufR, ArsR family; sufB (cg1764): Iron-sulfur cluster assembly protein SufB; sufD (cg1763): Iron-sulfur cluster assembly protein SufD; sufC (cg1762): Iron-sulfur cluster assembly ATPase protein SufC; sufS (cg1761): Cysteine desulfurase (EC 2.8.1.7), SufS subfamily; sufU (cg1760): Iron-sulfur cluster assembly scaffold protein; sufT (cg1759): Predicted Fe-S cluster assembly protein.
